NAD+ + (S)-Malic acid = NADH + Pyruvic acid + CO2 ( Glycolysis and Gluconeogenesis )

Organism: Homo sapiens
Source: INOH (Pathway Commons 12) MI0025745

Steps:

Step 1. Oxidation/reduction
Reaction: (S)-Malic acid + NAD+ <=> Pyruvic acid + CO2 + NADH
Location: cell
Catalysed by: ME1 | ME3

Genes (2): ME1, ME3